Glycan: Aspartylglucosamine
KEGG glycan G10624
Also called: N-Acetylglucosaminylasparagine; (GlcNAc)1 (Asn)1

[Properties]
* Mass: 203.2 (Asn)
* Composition: (GlcNAc)1 (Asn)1

[Cross-references]
* CCSD
* :
* 9
* 3968
* 25653
* 28493
* 29527
* 32903
* 33539
* 37035
* 37525
* 39609
* 39611
* 43941
* 44395
* GlyTouCan:
* G49108TO
* JCGGDB:
* JCGG-STR008276
